Stele , root
Arabidopsis thaliana, GreenCells

Tissue: root

Published markers (12):
- SHR (GRAS family transcription factor): SHR; https://doi.org/10.1104/pp.18.01482
- AT1G60750 (NAD(P)-linked oxidoreductase superfamily protein): AT1G60750; https://doi.org/10.1104/pp.18.01482
- XTH20 (xyloglucan endotransglucosylase/hydrolase 20): XTH20; https://doi.org/10.1104/pp.18.01482
- AT1G26420 (FAD-binding Berberine family protein): AT1G26420; https://doi.org/10.1104/pp.18.01482
- GRF11 (general regulatory factor 11): GRF11; https://doi.org/10.1104/pp.18.01482
- AT5G24240 (phosphatidylinositol 4-kinase gamma-like protein): PI4KG3; https://doi.org/10.1104/pp.18.01482
- AT5G09570 (Cox19-like CHCH family protein): AT5G09570; https://doi.org/10.1104/pp.18.01482
- AT3G28950 (AIG2-like (avirulence induced gene) family protein): AT3G28950; https://doi.org/10.1104/pp.18.01482
- AT2G43580 (Chitinase family protein): AT2G43580; https://doi.org/10.1104/pp.18.01482
- AT3G18250 (Putative membrane lipoprotein): AT3G18250; https://doi.org/10.1104/pp.18.01482
- GSTU10 (glutathione S-transferase TAU 10): GSTU10; https://doi.org/10.1104/pp.18.01482
- XTH14 (xyloglucan endotransglucosylase/hydrolase 14): XTH14; https://doi.org/10.1104/pp.18.01482
